EC 2.1.1.305: 8-demethyl-8-alpha-L-rhamnosyl tetracenomycin-C 2'-O-methyltransferase (BRENDA)
Reaction: S-adenosyl-L-methionine + 8-demethyl-8-alpha-L-rhamnosyltetracenomycin C = S-adenosyl-L-homocysteine + 8-demethyl-8-(2-O-methyl-alpha-L-rhamnosyl)tetracenomycin C
Class: Transferases > Transferring one-carbon groups > Methyltransferases
Synonyms: ElmMI
BRENDA pathways: elloramycin biosynthesis
MetaCyc pathways: elloramycin biosynthesis

Protein in Streptomyces olivaceus: elmMI (Q9AJU2) [Patallo 2001, Ramos 2008]
Natural substrates and products in Streptomyces olivaceus: S-adenosyl-L-methionine + 8-demethyl-8-alpha-L-rhamnosyl-tetracenomycin C -> S-adenosyl-L-homocysteine + 8-demethyl-8-(2-O-methyl-alpha-L-rhamnosyl)-tetracenomycin C [Patallo 2001]; S-adenosyl-L-methionine + 8-demethyl-8-alpha-L-rhamnosyl-tetracenomycin C -> S-adenosyl-L-homocysteine + 8-demethyl-8-(2-O-methyl-alpha-L-rhamnosyl)-tetracenomycin C (the enzyme is involved in the biosynthesis of the polyketide elloramycin) [Ramos 2008]
Substrates and products in Streptomyces olivaceus: S-adenosyl-L-methionine + 8-demethyl-8-alpha-L-rhamnosyl-tetracenomycin C -> S-adenosyl-L-homocysteine + 8-demethyl-8-(2-O-methyl-alpha-L-rhamnosyl)-tetracenomycin C (using as biotransformation host strain EPM1 (expressing elmMI) about 24% of the precursor 8-demethyl-8-alpha-L-rhamnosyl tetracenomycin C is converted into 8-demethyl-8-(2-O-methyl-alpha-L-rhamnosyl)-tetracenomycin C. No activity with substrates lacking the hydroxy group at C-2' (8-demethyl-8-alpha-L-oleandrosyl tetracenomycin C or 8-demethyl-8-alpha-L-olivosyl tetracenomycin C)) [Ramos 2008]
Function in Streptomyces olivaceus: physiological function (the enzyme is involved in the biosynthesis of the polyketide elloramycin) [Patallo 2001, Ramos 2008]
Subunits in Streptomyces olivaceus: x * 41179, calculated from sequence [Patallo 2001]; x * 41180, calculated from sequence [Ramos 2008]
Molecular weight in Streptomyces olivaceus: 41179 Da (x * 41179, calculated from sequence) [Patallo 2001]; 41180 Da (x * 41180, calculated from sequence) [Ramos 2008]
Cloning in Streptomyces olivaceus: expression in Escherichia coli [Patallo 2001]; expression in Streptomyces albus [Ramos 2008]
Names used in Streptomyces olivaceus: ElmMI [Patallo 2001, Ramos 2008]

Protein in Streptomyces olivaceus Tü2353: elmMI (Q9AJU2) [Patallo 2001, Ramos 2008]
Natural substrates and products in Streptomyces olivaceus Tü2353: S-adenosyl-L-methionine + 8-demethyl-8-alpha-L-rhamnosyl-tetracenomycin C -> S-adenosyl-L-homocysteine + 8-demethyl-8-(2-O-methyl-alpha-L-rhamnosyl)-tetracenomycin C [Patallo 2001]; S-adenosyl-L-methionine + 8-demethyl-8-alpha-L-rhamnosyl-tetracenomycin C -> S-adenosyl-L-homocysteine + 8-demethyl-8-(2-O-methyl-alpha-L-rhamnosyl)-tetracenomycin C (the enzyme is involved in the biosynthesis of the polyketide elloramycin) [Ramos 2008]
Substrates and products in Streptomyces olivaceus Tü2353: S-adenosyl-L-methionine + 8-demethyl-8-alpha-L-rhamnosyl-tetracenomycin C -> S-adenosyl-L-homocysteine + 8-demethyl-8-(2-O-methyl-alpha-L-rhamnosyl)-tetracenomycin C (using as biotransformation host strain EPM1 (expressing elmMI) about 24% of the precursor 8-demethyl-8-alpha-L-rhamnosyl tetracenomycin C is converted into 8-demethyl-8-(2-O-methyl-alpha-L-rhamnosyl)-tetracenomycin C. No activity with substrates lacking the hydroxy group at C-2' (8-demethyl-8-alpha-L-oleandrosyl tetracenomycin C or 8-demethyl-8-alpha-L-olivosyl tetracenomycin C)) [Ramos 2008]

References:
[Patallo 2001] Patallo, E.P.; Blanco, G.; Fischer, C.; Brana, A.F.; Rohr, J.; Mendez, C.; Salas, J.A. Deoxysugar methylation during biosynthesis of the antitumor polyketide elloramycin by Streptomyces olivaceus. Characterization of three methyltransferase genes (2001), J. Biol. Chem., 276, 18765-18774.
[Ramos 2008] Ramos, A.; Lombo, F.; Brana, A.F.; Rohr, J.; Mendez, C.; Salas, J.A. Biosynthesis of elloramycin in Streptomyces olivaceus requires glycosylation by enzymes encoded outside the aglycon cluster (2008), Microbiology, 154, 781-788.